Type: protein
Organism: Homo sapiens

Targets:
1. [this protein] up-regulates the activity of TBK1 by binding. PMID 24622840
2. [this protein] destabilizes MAP3K14 by binding. PMID 15084608
3. [this protein] increases the expression of IL10 by transcriptional regulation (indirect). PMID 16306937
4. [this protein] up-regulates the activity of MAP3K7 by ubiquitination. PMID 26882989
5. [this protein] destabilizes MAP3K14 by ubiquitination. PMID 26085207

Regulator: TRAF3
Identifier: Q13114
Protein name: TNF receptor-associated factor 3